# Cobalamin loading and activation of MTR
KEGG network element N01812, Homo sapiens
Type: Reference

## Definition
Cbl(II) -- MMADHC -- MTR -> MTR-Cbl(II) -- MTRR -> MTR-MeCbl(III)

## Steps
1. Cbl(II) (Cob(II)alamin) binds MMADHC.
2. MMADHC binds MTR.
3. MTR leads to MTR-Cbl(II) ([Methionine synthase]-cob(II)alamin).
4. MTR-Cbl(II) is converted or moved to MTR-MeCbl(III) ([Methionine synthase]-methylcob(III)alamin) by MTRR.

## Metabolites
  Cob(II)alamin (C00541)
  [Methionine synthase]-cob(II)alamin (C06409)
  [Methionine synthase]-methylcob(III)alamin (C06410)

## Genes
  MMADHC; metabolism of cobalamin associated D (GeneID 27249)
  MTR; 5-methyltetrahydrofolate-homocysteine methyltransferase (GeneID 4548)
  MTRR; 5-methyltetrahydrofolate-homocysteine methyltransferase reductase (GeneID 4552)

## Network maps
  Cobalamin transport and metabolism (nt06538)

## Pathways
  Cobalamin transport and metabolism (hsa04980)

## Diseases
  Homocystinuria (H00183)
  Neural tube defects, folate-sensitive (H00262)

## References
  Mascarenhas R et al. Cobalt-Sulfur Coordination Chemistry Drives B(12) Loading onto Methionine Synthase. J Am Chem Soc 145:24678-24689 (2023) doi:10.1021/jacs.3c07941
  Wolthers KR et al. Mechanism of coenzyme binding to human methionine synthase reductase revealed through the crystal structure of the FNR-like module and isothermal titration  calorimetry. Biochemistry 46:11833-44 (2007) doi:10.1021/bi701209p
